OR6M1 (olfactory receptor, family 6, subfamily M, member 1)
Signalling relations curated in SPIKE. Organism: Homo sapiens.

Member of: Olfactory receptors-F6 (family)